Ectoine biosynthesis in Vibrio parahaemolyticus serotype O3:K6 (strain RIMD 2210633)

Class: Amine and polyamine biosynthesis

Sub-pathway: L-ectoine from L-aspartate 4-semialdehyde
Step 1 of 3: Diaminobutyrate--2-oxoglutarate transaminase, gene ectB (VP1721), UniProt Q87NZ7, EC 2.6.1.76
  L-2,4-diaminobutanoate + 2-oxoglutarate = L-aspartate 4-semialdehyde + L-glutamate [RHEA:11160]
  Cofactors: pyridoxal 5'-phosphate
Step 2 of 3: L-2,4-diaminobutyric acid acetyltransferase, gene ectA (VP1722), UniProt Q87NZ6, EC 2.3.1.178
  L-2,4-diaminobutanoate + acetyl-CoA = (2S)-4-acetamido-2-aminobutanoate + CoA + H(+) [RHEA:16901]
  Function: Catalyzes the acetylation of L-2,4-diaminobutyrate (DABA) to gamma-N-acetyl-alpha,gamma-diaminobutyric acid (ADABA) with acetyl coenzyme A.
Step 3 of 3: L-ectoine synthase, gene ectC (VP1720), UniProt Q87NZ8, EC 4.2.1.108
  (2S)-4-acetamido-2-aminobutanoate = L-ectoine + H2O [RHEA:17281]
  Evidence for the pathway: by sequence model
